tricetin 3',4',5'-O-trimethyltransferase
Rhea reaction RHEA:32351

Enzyme classification: EC 2.1.1.169, tricetin 3',4',5'-O-trimethyltransferase
Equation: tricetin + 3 S-adenosyl-L-methionine = 3',4',5'-O-trimethyltricetin + 3 S-adenosyl-L-homocysteine + 3 H(+)
Left side:
- tricetin [tricetin(1-)]: CHEBI:60045; formula C15H9O7, charge -1; SMILES O=c1cc(-c2cc(O)c(O)c(O)c2)oc2cc([O-])cc(O)c12
- 3 x S-adenosyl-L-methionine [S-adenosyl-L-methionine zwitterion]: CHEBI:59789; formula C15H23N6O5S, charge 1; SMILES C[S+](CC[C@H]([NH3+])C(=O)[O-])C[C@H]1O[C@@H](n2cnc3c(N)ncnc32)[C@H](O)[C@@H]1O
Right side:
- 3',4',5'-O-trimethyltricetin [3',4',5'-O-trimethyltricetin(1−)]: CHEBI:60020; formula C18H15O7, charge -1; SMILES COc1cc(-c2cc(=O)c3c(O)cc([O-])cc3o2)cc(OC)c1OC
- 3 x S-adenosyl-L-homocysteine [S-adenosyl-L-homocysteine zwitterion]: CHEBI:57856; formula C14H20N6O5S, charge 0; SMILES Nc1ncnc2c1ncn2[C@@H]1O[C@H](CSCC[C@H]([NH3+])C(=O)[O-])[C@@H](O)[C@H]1O
- 3 x H(+) [hydron]: CHEBI:15378; formula H, charge 1; SMILES [H+]
Reaction SMILES (left to right): O=C1C=C(C2=CC(O)=C(O)C(O)=C2)OC2=CC([O-])=CC(O)=C12.C[S+](CC[C@H]([NH3+])C(=O)[O-])C[C@H]1O[C@@H](N2C=NC3=C2N=CN=C3N)[C@H](O)[C@@H]1O.C[S+](CC[C@H]([NH3+])C(=O)[O-])C[C@H]1O[C@@H](N2C=NC3=C2N=CN=C3N)[C@H](O)[C@@H]1O.C[S+](CC[C@H]([NH3+])C(=O)[O-])C[C@H]1O[C@@H](N2C=NC3=C2N=CN=C3N)[C@H](O)[C@@H]1O>>COC1=CC(C2=CC(=O)C3=C(O)C=C([O-])C=C3O2)=CC(OC)=C1OC.NC1=NC=NC2=C1N=CN2[C@@H]1O[C@H](CSCC[C@H]([NH3+])C(=O)[O-])[C@@H](O)[C@H]1O.NC1=NC=NC2=C1N=CN2[C@@H]1O[C@H](CSCC[C@H]([NH3+])C(=O)[O-])[C@@H](O)[C@H]1O.NC1=NC=NC2=C1N=CN2[C@@H]1O[C@H](CSCC[C@H]([NH3+])C(=O)[O-])[C@@H](O)[C@H]1O.[H+].[H+].[H+]
Status: approved, chemically balanced.
Cross-references: MetaCyc RXN-11585; KEGG R09612
Comment: Multi-step reaction: RHEA:27493 + RHEA:27497 + RHEA:27501

Enzymes curated in Swiss-Prot (1 proteins, 1 organisms):
- Triticum aestivum (Wheat): OMT2, Tricetin 3',4',5'-O-trimethyltransferase (Q38J50; experimental; PMID:16730127, PMID:17976886, PMID:18397325)

Literature: PMID:17976886, PMID:18397325, PMID:16730127, PMID:19211254
